Reaction: H(+) (MNXM1) + S-carboxymethyl-D-cysteine (MNXM727010) + chloride (MNXM735978) = thioglycolate (MNXM3370) + 3-chloro-D-alanine (MNXM733148)
Mass and charge balanced.
Compounds:
- H(+) (MNXM1; mnx:PROTON), H, charge 1, SMILES [H+]
- S-carboxymethyl-D-cysteine (MNXM727010; metacycM:S-CARBOXYMETHYL-D-CYSTEINE), C5H8NO4S, charge -1, SMILES [NH3+][C@H](CSCC(=O)[O-])C(=O)[O-]
- chloride (MNXM735978; chebi:17996), Cl, charge -1, SMILES [Cl-]
- thioglycolate (MNXM3370; chebi:30066), C2H3O2S, charge -1, SMILES O=C([O-])CS
- 3-chloro-D-alanine (MNXM733148; chebi:47291), C3H6ClNO2, charge 0, SMILES [NH3+][C@H](CCl)C(=O)[O-]

The same reaction in each source database:
- MetaCyc: 3-chloro-D-alanine + thioglycolate => H+ + S-carboxymethyl-D-cysteine + chloride
- ModelSEED: Thioglycolate + 3-Chloro-L-alanine = H+ + Cl- + L-Carbocisteine

Names: 3-Chloro-L-alanine chloride-lyase (adding thioglycolate); R04003; 3-chloro-D-alanine dehydrochlorinase; S-carboxymethylcysteine synthase
EC numbers: 4.5.1.2 (3-chloro-D-alanine dehydrochlorinase); 4.5.1.5 (S-carboxymethylcysteine synthase)
Source identifiers: MetaCyc ALADEHYDCHLORO-RXN, ModelSEED rxn06551
MetaNetX MNXR148495
